Pathway figure: Simplistic model of the mTOR signaling pathway in cervical cancer
Paper: The Communication between the PI3K/AKT/mTOR Pathway and Y-Box Binding Protein-1 in Gynecological Cancer. Monika Sobočan, et al. Cancers (Basel). 2020 Jan;12(1):205. PMC7017275, F1
Text mining of the figure suggests these Homo sapiens genes: PDK1, EGFR, MYC, DEPTOR, SGK1, EIF4E, EIF4H

Caption: A simplistic model of the mTOR signaling pathway in cervical cancer. Abbreviations: EIF: eukaryotic initiation factor, AMPK: adenosine monophosphate-activated protein kinase, PKCalpha: Protein kinase C-alpha, SGK1: serum and glucocorticoid-regulated kinase 1, 4EBP: Eukaryotic translation initiation factor 4E-binding protein 1, mTOR: mammalian target of rapamycin, SIN1: mammalian stress-activated protein kinase interacting protein 1, Rictor: Rapamycin-insensitive companion of mammalian target of rapamycin, mTORC1: rapamycin-sensitive mTOR-Raptor, mTORC2: rapamycin-insensitive mTOR-Rictor, mLST8: target of rapamycin complex subunit LST8, Raptor: regulatory-associated protein of mTOR, PRAS40: roline-rich Akt substrate of 40 kDa, PA: phosphatidic acid, PLD: phospholipase D, pRb: retinoblastoma protein, HPV: Human Papilloma Virus, PI3K: phosphoinositide 3-kinase, PDK1: Pyruvate Dehydrogenase Kinase 1, Akt: Protein kinase B, VEGF: Vascular endothelial growth factor, EGFR: epidermal growth factor receptor, TSC: Tuberous sclerosis 1.
